PIP2 Hydrolysis (Xu, C. et al. (2003) J. Cell Biology 161, 779-791) (Virtual Cell model, repository virtualcell/vcdb)

cloned from 'PIP2 Hydrolysis (Xu, C. et al. (2003) J. Cell Biology 161, 779-791)' owned by user les
This model is intended for anlaysis of PH-GFP experiments and includes binding of the probe to both PIP2 on the plasma membrane and IP3 in the cytosol. The system is based on bradykinin induced calcium release mediated by IP3 in N1E-115 neuroblastoma cells.

Compartments: Cytosol; Nucleus; Extraclellular; NM; PM

Species
- PIP2_PHGFP [PM]: symbol PIP2_PHGFP_PM; initial 0
- Pleckstrin homology domain_GFP [Cytosol]: symbol PH_GFP_Cyt; initial 1
- Phosphatidylinositol [PM]: symbol PI_PM; initial 1.2e+06
- stimulus [PM]: symbol stim_PM; initial 0
- IP3_PHGFP [Cytosol]: symbol IP3_PHGFP_Cyt; initial 0
- Phosphatidylinositolbisphosphate [PM]: symbol PIP2_PM; initial 12000
- Phosphatidylinositol 4-phosphate [PM]: symbol PIP_PM; initial 0
- Diacylglycerol [PM]: symbol DAG_PM; initial 2000
- photon [Cytosol]: symbol hv_Cytosol; initial 0
- Caged_IP3 [Cytosol]: symbol IP3X_Cytosol; initial 0
- Phospholipase C [PM]: symbol PLC_PM; initial 0
- 1-Phosphatidylinositol-4,5-bisphosphate phosphodiesterase [PM]: symbol PLC_act_PM; initial 0
- Inositol-1,4,5-trisphosphate [Cytosol]: symbol IP3_Cyt; initial 0.16

Reactions
1. IP3deg: Inositol-1,4,5-trisphosphate [Cytosol] => (nothing)
   rate = (kIP3deg * (IP3_Cyt - IP3_basal))
   with IP3_basal = 0.16 uM, kIP3deg = 0.16 s-1
   in Cytosol
2. IP3-PHGFP: Inositol-1,4,5-trisphosphate [Cytosol] + Pleckstrin homology domain_GFP [Cytosol] <=> IP3_PHGFP [Cytosol]
   rate = (((Kf * IP3_Cyt) * PH_GFP_Cyt) - (Kr * IP3_PHGFP_Cyt))
   with Kf = 100 s-1.uM-1, Kr = (kf_IP3PH * KdIP3PH) s-1, KdIP3PH = 2 uM, kf_IP3PH = 100 s-1.uM-1
   in Cytosol
3. PIPSyn: Phosphatidylinositol [PM] <=> Phosphatidylinositol 4-phosphate [PM]
   rate = ((Ratebasal_PIPsyn + Ratestim_PIPsyn) * PI_PM)
   with Ratestim_PIPsyn = (kStimSynPIP * exp( - ((t - tauPIPsyn) / PIPsyndecay)) * (t > tauPIPsyn)) s-1, Ratebasal_PIPsyn = (0.581 * (PIP_PM < PIP_basal) * kBasalSynPIP * ( - 1.0 + exp(((PIP_basal - PIP_PM) / PIP_basal)))) s-1, kBasalSynPIP = 0.0015 s-1, PIP_basal = 2857 molecules.um-2, tauPIPsyn = 0.05 s, PIPsyndecay = 10 s, kStimSynPIP = 0.01 s-1
   in PM
4. PIP2_hyd: Phosphatidylinositolbisphosphate [PM] <=> Diacylglycerol [PM] + Inositol-1,4,5-trisphosphate [Cytosol]
   modifier: 1-Phosphatidylinositol-4,5-bisphosphate phosphodiesterase [PM] (raises the rate)
   rate = (k_PIP2hyd * PIP2_PM * PLC_act_PM)
   with k_PIP2hyd = 1.188 um2.molecules-1.s-1
   in PM
5. IP3_uncaging: Caged_IP3 [Cytosol] <=> Inositol-1,4,5-trisphosphate [Cytosol]
   modifier: photon [Cytosol] (raises the rate)
   rate = (intensity * IP3X_Cytosol * hv_Cytosol)
   with intensity = 100000 uM-1.s-1
   in Cytosol
6. PIP2_PH_hyd: PIP2_PHGFP [PM] <=> Pleckstrin homology domain_GFP [Cytosol] + Inositol-1,4,5-trisphosphate [Cytosol] + Diacylglycerol [PM]
   modifier: 1-Phosphatidylinositol-4,5-bisphosphate phosphodiesterase [PM] (raises the rate)
   rate = (k_PIP2PHhyd * PLC_act_PM * PIP2_PHGFP_PM)
   with k_PIP2PHhyd = 50 um2.molecules-1.s-1
   in PM
7. PIP2_PH: Pleckstrin homology domain_GFP [Cytosol] + Phosphatidylinositolbisphosphate [PM] <=> PIP2_PHGFP [PM]
   rate = (((Kf * PH_GFP_Cyt) * PIP2_PM) - (Kr * PIP2_PHGFP_PM))
   with Kf = 200 s-1.uM-1, Kr = (kf_PIP2PH * KdPIP2PH) s-1, kf_PIP2PH = 200 s-1.uM-1, KdPIP2PH = 2 uM
   in PM
8. PLCact: Phospholipase C [PM] <=> 1-Phosphatidylinositol-4,5-bisphosphate phosphodiesterase [PM]
   modifier: stimulus [PM]
   rate = ((KfPLCact * PLC_PM * stim_PM * signal) - (krPLCact * PLC_act_PM))
   with KfPLCact = 1000, krPLCact = 10, signal = ((t > tau0) * exp( - ((t - tau0) / stimdecay))), stimdecay = 6, tau0 = 0.05
   in PM
9. PIP2Syn: Phosphatidylinositol 4-phosphate [PM] <=> Phosphatidylinositolbisphosphate [PM]
   rate = ((Rate_PIP2Synbasal + Rate_PIP2SynStim) * PIP_PM)
   with Rate_PIP2Synbasal = (0.581 * (PIP2_PM < PIP2_basal) * kBasalSynPIP2 * ( - 1.0 + exp(((PIP2_basal - PIP2_PM) / PIP2_basal)))) s-1, Rate_PIP2SynStim = (kStimSynPIP2 * exp( - ((t - tauPIP2syn) / PIP2syndecay)) * (t > tauPIP2syn)) s-1, kStimSynPIP2 = 0.01 s-1, tauPIP2syn = 0.05 s, PIP2syndecay = 10 s, PIP2_basal = 1072 molecules.um-2, kBasalSynPIP2 = 0.045 s-1
   in PM